MNXR162234: Phospholipase D (14:0/18:0) (phosphatidylethanolamine)

Reaction: 1-tetradecanoyl-2-octadecanoyl-sn-glycerol-3-phosphate (MNXM1093516) + ethanolamine (MNXM218) = Phosphatidylethanolamine(14:0/18:0) (MNXM1093837) + H2O (WATER)
Not balanced or not checked.
Compounds:
- 1-tetradecanoyl-2-octadecanoyl-sn-glycerol-3-phosphate (MNXM1093516; biggM:pa140180)
- ethanolamine (MNXM218; chebi:57603), C2H8NO, charge 1, SMILES [NH3+]CCO
- Phosphatidylethanolamine(14:0/18:0) (MNXM1093837; biggM:pe140180)
- H2O (WATER; mnx:WATER), H2O, charge 0, SMILES [H]O[H]

The same reaction in each source database:
- BiGG PLDPE_MYRS_STC_c (Phospholipase D (14:0/18:0) (phosphatidylethanolamine)): Ethanolamine + H+ + 1-tetradecanoyl-2-octadecanoyl-sn-glycerol-3-phosphate = H2O H2O + Phosphatidylethanolamine(14:0/18:0)
